# NS-102
KEGG compound C13731

Properties
* Formula: C12H11N3O4
* Exact mass: 261.075
* Mol weight: 261.2334

Cross-references
* CAS: 136623-01-3
* PubChem: 586320
* ChEBI: 34880
* NIKKAJI: J556.814E
